Organism: Mus musculus
Source: miRTarBase
Content: experimentally tested microRNA to target interactions; genes are those of the organism named

Weak evidence from HITS-CLIP聽, PMID 24038734 (1):
Pigs

microRNA: hsa-miR-3065-3p
